Reaction: 1-Alkyl-sn-glycero-3-phosphocholine + a 1-organyl-2-acetyl-sn-glycero-3-phospholipid = 2-Acetyl-1-alkyl-sn-glycero-3-phosphocholine + 1-Organyl-2-lyso-sn-glycero-3-phospholipid
Not balanced or not checked.
Compounds:
- 1-Alkyl-sn-glycero-3-phosphocholine (MNXM727579; seedM:cpd02649), C8H19NO6P*, charge 0, SMILES [*]OC[C@@H](O)COP(=O)([O-])OCC[N+](C)(C)C
- a 1-organyl-2-acetyl-sn-glycero-3-phospholipid (MNXM741623; chebi:685), C5H8O7P*2, charge -1, SMILES [*]OC[C@H](COP(=O)([O-])O[*])OC(C)=O
- 2-Acetyl-1-alkyl-sn-glycero-3-phosphocholine (MNXM732196; seedM:cpd02803), C10H21NO7P*, charge 0, SMILES [*]OC[C@H](COP(=O)([O-])OCC[N+](C)(C)C)OC(C)=O
- 1-Organyl-2-lyso-sn-glycero-3-phospholipid (MNXM739315; keggC:C05217), C3H7O6P*2, charge 0, SMILES [*]OCC(O)COP(=O)(O)O[*]

The same reaction in each source database:
- ModelSEED: 2-Acetyl-1-alkyl-sn-glycero-3-phosphocholine + 1-Radyl-2-acyl-sn-glycero-3-phospholipid = 1-Alkyl-sn-glycero-3-phosphocholine + 1-Radyl-2-acetyl-sn-glycero-3-phospholipid

Names: 1-Alkyl-2-acyl-sn-glycero-3-phosphocholine:1-organyl-2-lyso-sn-glycero-3-phospholipid acetyltransferase; 1-Alkyl-2-acyl-sn-glycero-3-phosphocholine:1-organyl-2-lyso-sn-; R04722; glycero-3-phospholipid acetyltransferase; platelet-activating factor acetyltransferase
EC numbers: 2.3.1.149 (platelet-activating factor acetyltransferase)
Source identifiers: ModelSEED rxn06773
MetaNetX MNXR148939
